Lipoprotein biosynthesis (diacylglyceryl transfer) in Lactococcus lactis subsp. lactis (strain IL1403) (Streptococcus lactis)

Class: Protein modification

Member: Phosphatidylglycerol--prolipoprotein diacylglyceryl transferase, gene lgt (LL0619), UniProt Q9CHU9, EC 2.5.1.145
  L-cysteinyl-[prolipoprotein] + a 1,2-diacyl-sn-glycero-3-phospho-(1'-sn-glycerol) = an S-1,2-diacyl-sn-glyceryl-L-cysteinyl-[prolipoprotein] + sn-glycerol 1-phosphate + H(+) [RHEA:56712]
  Location: Cell membrane; Multi-pass membrane protein
  Evidence for the pathway: by sequence model
